The mechanism of the switch off in Shh canonical signaling during spinal cord development
Inversion of Sonic hedgehog action on its canonical pathway by electrical activity. Yesser H. Belgacem, et al. Proc Natl Acad Sci U S A. 2015 Mar 31;112(13):4140-4145. PMC4386408, Fig. 5

Model for the mechanism of the switch off in Shh canonical signaling during spinal cord development. The transition from neural plate to spinal cord is accompanied by the appearance of Ca2+ spikes, which intercalate in the Shh-signaling pathway to down-regulate Gli activity. This switch off of the canonical Shh pathway is implemented at several levels including regulation of Gli subcellular localization, posttranslational processing, and transcriptional repression, all converging in inhibiting Gli activity.

Candidate Homo sapiens genes, from OCR of the figure and alias matching: SHH, SMO, GLI3, GLI2
